EC 2.9.1.2: O-phospho-L-seryl-tRNASec:L-selenocysteinyl-tRNA synthase (BRENDA)
KEGG pathways: Aminoacyl-tRNA biosynthesis; Selenocompound metabolism
MetaCyc pathways: L-selenocysteine biosynthesis II (archaea and eukaryotes)
BRENDA pathways: selenocysteine biosynthesis

Protein:
- Trypanosoma brucei, Gallus gallus, Leishmania donovani, Leishmania donovani Bob, Homo sapiens [Aeby 2009a, Aeby 2009b, Li 2012, Manhas 2016, Zhao 2013]
- SEPSECS (Q9HD40); Homo sapiens [Yuan 2006, Palioura 2009, Oudouhou 2017, Puppala 2016]
- spcS (Q58027); Methanocaldococcus jannaschii [Yuan 2006]
- spcS (Q6LZM9); Methanococcus maripaludis [Araiso 2008, Yuan 2006, Hohn 2011]

Reaction and mechanism:
- O-phospho-L-seryl-tRNASec + selenophosphate + H2O = L-selenocysteinyl-tRNASec + 2 phosphate (proposed pyridoxal 5'-phosphate mechanism of L-phosphoseryl-tRNA to L-selenocysteinyl-tRNA conversion: the reaction begins by the covalently attached O-phospho-L-serine being brought into the proximity of the Schiff base when L-phosphoseryl-tRNASec binds to the enzyme. The amino group of O-phospho-L-serine can then attack the Schiff base formed between Lys284 and pyridoxal 5'-phosphate, which yields an external aldimine. The reoriented side chain of Lys284 abstracts the Calpha proton from O-phospho-L-serine, and the electron delocalization by the pyridine ring assists in rapid beta-elimination of the phosphate group, which produces an intermediate dehydroalanyl-tRNASec. After phosphate dissociation and binding of selenophosphate, the concomitant attack of water on the selenophosphate group and of the nucleophilic selenium onto the highly reactive dehydroalanyl moiety yield an oxidized form of L-phosphoseryl-tRNASec. The protonated Lys284, returns the proton to the Calpha carbon and then attacks pyridoxal 5'-phosphate to form an internal aldimine. Finally, Sec-tRNASec is released from the active site); Homo sapiens [Palioura 2009]

Natural substrates and products:
- L-phosphoseryl-tRNASec + selenophosphate -> L-selenocysteinyl-tRNASec + phosphate (selenocysteine is the only genetically encoded amino acid in humans whose biosynthesis occurs on its cognate transfer RNA (tRNA). O-Phosphoseryl-tRNA:selenocysteinyl-tRNA synthase catalyzes the final step of selenocysteine formation by a tRNA-dependent mechanism); Homo sapiens [Palioura 2009]
- O-phospho-L-seryl-tRNASec + selenophosphate + H2O -> L-selenocysteinyl-tRNASec + 2 phosphate; Homo sapiens [Oudouhou 2017, Puppala 2016]
- O-phospho-L-seryl-tRNASec + selenophosphate + H2O -> L-selenocysteinyl-tRNASec + phosphate; Leishmania donovani, Leishmania donovani Bob [Manhas 2016]
- O-phospho-L-seryl-tRNASec + selenophosphate -> L-selenocysteinyl-tRNASec + phosphate (L-phosphoseryl-tRNA is the crucial precursor for L-selenocysteinyl-tRNA formation in archaea and eukarya. Selenocysteine formation is achieved by a two-step process: O-phosphoseryl-tRNASec kinase (PSTK) phosphorylates the endogenous Ser-tRNASec to O-phosphoseryl-tRNASec, and then this misacylated amino acid-tRNA species is converted to L-selenocysteinyl-tRNASec by Sep-tRNA:Sec-tRNA synthase (SepSecS)); Methanococcus maripaludis, Methanocaldococcus jannaschii [Yuan 2006]
- O-phospho-L-seryl-tRNASec + selenophosphate -> L-selenocysteinyl-tRNASec + phosphate (L-phosphoseryl-tRNA is the crucial precursor for L-selenocysteinyl-tRNA formation in archaea and eukarya. Selenocysteine formation is achieved by a two-step process: O-phosphoseryl-tRNASec kinase phosphorylates the endogenous L-seryl-tRNASec to O-phospho-L-seryl-tRNASec, and then this misacylated amino acid-tRNA species is converted to L-selenocysteinyl-tRNASec by Sep-tRNA:Sec-tRNA synthase); Homo sapiens [Yuan 2006]
- O-phospho-L-seryl-tRNASec + selenophosphate -> L-selenocysteinyl-tRNASec + phosphate (SepSecS is a key enzyme required for the synthesis of the trypanosomal selenoproteins. The enzyme does not affect growth of bloodstream forms of Trypanosoma brucei); Trypanosoma brucei [Aeby 2009a]
- O-phospho-L-seryl-tRNASec + selenophosphate -> L-selenocysteinyl-tRNASec + phosphate (null mutants of SepSecS abolish selenoprotein synthesis, demonstrating the essentiality of the enzyme for the formation of L-selenocysteinyl-tRNASec. Growth of the knockout strain is not impaired. Thus, unlike mammals, trypanosomes do not require selenoproteins for viability); Trypanosoma brucei [Aeby 2009b]
- O-phospho-L-seryl-tRNASec + selenophosphate -> L-selenocysteinyl-tRNASec + phosphate (the micronutrient selenium is present in proteins as selenocysteine. In eukaryotes and archaea, selenocysteine is formed in a tRNA-dependent conversion of O-phosphoserine by O-phosphoseryltRNA:selenocysteinyl-tRNA synthase); Methanococcus maripaludis [Araiso 2008]

Substrates and products:
- SepSecS binds unacylated tRNASec equally well as Sep-tRNASec 1; Homo sapiens [Puppala 2016]
- L-phosphoseryl-tRNASec + selenophosphate -> L-selenocysteinyl-tRNASec + phosphate; Trypanosoma brucei [Aeby 2009a]
- O-phospho-L-seryl-tRNASec + selenophosphate -> L-selenocysteinyl-tRNASec + phosphate; Methanococcus maripaludis, Homo sapiens, Methanocaldococcus jannaschii, Trypanosoma brucei [Araiso 2008, Yuan 2006, Aeby 2009b]
- O-phospho-L-seryl-tRNASec + selenophosphate -> L-selenocysteinyl-tRNASec + phosphate (proposed pyridoxal 5'-phosphate mechanism of L-phosphoseryl-tRNA to L-selenocysteinyl-tRNA conversion: the reaction begins by the covalently attached O-phospho-L-serine being brought into the proximity of the Schiff base when L-phosphoseryl-tRNASec binds to the enzyme. The amino group of O-phospho-L-serine can then attack the Schiff base formed between Lys284 and pyridoxal 5'-phosphate, which yields an external aldimine. The reoriented side chain of Lys284 abstracts the Calpha proton from O-phospho-L-serine, and the electron delocalization by the pyridine ring assists in rapid beta-elimination of the phosphate group, which produces an intermediate dehydroalanyl-tRNASec. After phosphate dissociation and binding of selenophosphate, the concomitant attack of water on the selenophosphate group and of the nucleophilic selenium onto the highly reactive dehydroalanyl moiety yield an oxidized form of L-phosphoseryl-tRNASec. The protonated Lys284, returns the proton to the Calpha carbon and then attacks pyridoxal 5'-phosphate to form an internal aldimine. Finally, Sec-tRNASec is released from the active site); Homo sapiens [Palioura 2009]

Cofactors:
- pyridoxal 5'-phosphate (pyridoxal 5'-phosphate is covalently bound to the conserved Lys278); Methanococcus maripaludis [Araiso 2008]
- pyridoxal 5'-phosphate (pyridoxal 5'-phosphatedependent mechanism of Sec-tRNASec formation. Each SepSecS monomer has a pyridoxal 5'-phosphate cofactor covalently linked to the Nepsilon-amino group of the conserved Lys284 by means of formation of a Schiff base); Homo sapiens [Palioura 2009]
- pyridoxal 5'-phosphate (the enzyme needs pyridoxal 5'-phosphate to carry out the conversion of O-phosphoserine to selenocysteine); Homo sapiens, Methanococcus maripaludis, Methanocaldococcus jannaschii [Yuan 2006]

Function:
- malfunction (enzyme silencing clearly inhibits proliferation of JEG-3 cells, significantly induces cell apoptosis and reduces the production of progesterone and human chorionic gonadotropin); Homo sapiens [Zhao 2013]
- malfunction (four distinct mutations (A239T, Y334C, T325S and nonsense Y429*) in human gene SEPSECS cause congenital cerebellar atrophy termed pontocerebellar hypoplasia type 2D (PCH2D). Pontocerebellar hypoplasia (PCH) is a group of autosomal recessive disorders affecting different cerebral structures, particularly the brainstem and cerebellum. Most PCH types result from mutations in genes important for tRNA splicing and aminoacylation and RNA transport. The PCH2D patients similarly suffer from progressive cerebellar and cerebral atrophy, neonatal irritability, and debilitating spasticity. Neuropathological analysis reveals severe atrophy of the brainstem and cerebellar cortex with loss of both white and gray matter. This subset of patients also exhibits a slight reduction in selenoprotein levels, suggesting that SepSecS catalysis is impaired. Pathogenic variants are less soluble than wild-type SepSecS. Mutations Thr325Ser and Tyr334Cys do not affect the binding affinity of the SepSecS-tRNA complex); Homo sapiens [Puppala 2016]
- metabolism (in mammalian cells, the incorporation of the 21st amino acid, selenocysteine, into proteins is guided by the Sec machinery. The function of this protein complex requires several protein?protein and protein?RNA interactions, leading to the incorporation of selenocysteine at UGA codons. It is guided by stem?loop structures localized in the 3? untranslated regions of the selenoprotein-encoding genes); Homo sapiens [Oudouhou 2017]
- physiological function (Methanococcus maripaludis Mm900 is facultatively selenium-dependent with a single pathway of Sec-tRNASec formation. Seelenocysteine formation is abolished upon individually deleting the genes encoding selenophosphate synthetase, phosphoseryl-tRNASec kinase, or SepSecS. The resulting mutant strains can no longer grow on formate while growth with H2 + CO2 remains unaffected. Deletion of the phosphoseryl-tRNASec kinase and SepSecS genes is not possible unless the selenium-free [NiFe]-hydrogenases Frc and Vhc are expressed); Methanococcus maripaludis [Hohn 2011]
- physiological function (the enzyme is dispensable for the parasite survival); Leishmania donovani [Manhas 2016]
- physiological function (the enzyme is responsible for the formation of only 25 human proteins, but the human selenoproteome is pivotal for the maintenance of the cellular redox potential (e.g. thioredoxin reductases), regulation of the overall metabolic rate (e.g. iodothyronine deiodinases), removal of reactive oxygen species and prevention of oxidative damage (e.g. glutathione peroxidases, and methionine sulfoxide reductases), and selenium homeostasis (e.g. selenoprotein P)); Homo sapiens [Puppala 2016]
- physiological function (the enzyme significantly affects proliferation, apoptosis and hormone secretion of human trophoblast cells); Homo sapiens [Zhao 2013]

Expression:
- up-regulated (significant increase in mRNA levels is observed in all of the brain tissues of chickens fed diets containing 1-5 mg/kg sodium selenite. Significant changes in SepSecS mRNA levels are not observed in neurons treated with Se. Presence of Se alters the SepSecS mRNA half-life in cells); Gallus gallus [Li 2012]

Localisation:
- cytoplasm; Leishmania donovani [Manhas 2016]

Source tissue:
- bloodstream form; Trypanosoma brucei [Aeby 2009a]
- brain; Gallus gallus [Li 2012]
- HeLa cell; Homo sapiens [Oudouhou 2017]
- JEG-3 cell; Homo sapiens [Zhao 2013]
- neuron (primary cultured chicken embryos neurons); Gallus gallus [Li 2012]
- promastigote; Leishmania donovani [Manhas 2016]
- trophoblast; Homo sapiens [Zhao 2013]

Variants:
- mapping pathogenic mutations onto the tetrameric human SepSecS-tRNASec complex, overview; Homo sapiens [Puppala 2016]
- A239T (naturally occurring mutation and site-directed mutagenesis. The mutant forms a stable complex with GroEL. Residue Ala239 is located in helix alpha8 near the site that interacts with the variable arm of tRNASec, and is distant from the active site. The A239T variant binds tRNASec with less affinity compared to wild-type SepSecS, but its catalytic function is unaffected); Homo sapiens [Puppala 2016]
- H166A (the mutant is partially active in forming Sec-tRNASec in vivo. In vitro, the mutant is partially active in forming Cys-tRNASec); Methanococcus maripaludis [Araiso 2008]
- H166F (mutant is inactive in vivo); Methanococcus maripaludis [Araiso 2008]
- H166Q (mutant is inactive in vivo); Methanococcus maripaludis [Araiso 2008]
- K173A (in vivo activity of the mutant is indistinguishable from that of the wild-type enzyme); Homo sapiens [Palioura 2009]
- K173M (in vivo activity of the mutant is indistinguishable from that of the wild-type enzyme); Homo sapiens [Palioura 2009]
- Q105A (mutant is inactive in vivo); Homo sapiens [Palioura 2009]
- R307A (the mutant is significantly less active in L-selenocysteinyl-tRNASec formation in vivo and Cys-tRNASec formation in vitro); Methanococcus maripaludis [Araiso 2008]
- R313A (mutant is inactive in vivo); Homo sapiens [Palioura 2009]
- R72A (the mutant enzyme is significantly less active in L-selenocysteinyl-tRNASec formation in vivo and Cys-tRNASec formation in vitro. The mutant enzyme is unable to form L-selenocysteinyl-tRNASec in vitro); Methanococcus maripaludis [Araiso 2008]
- R75A (mutant is inactive in vivo); Homo sapiens [Palioura 2009]
- R97A (in vivo activity of the mutant is indistinguishable from that of the wild-type enzyme); Homo sapiens [Palioura 2009]
- R97Q (in vivo activity of the mutant is indistinguishable from that of the wild-type enzyme); Homo sapiens [Palioura 2009]
- T325S (naturally occurring mutation and site-directed mutagenesis, the mutation does not affect the binding affinity of the SepSecS-tRNA complex. The mutant does not form a complex with GroEL. Residue Thr325 is located in helix alpha12 and about 15 A away from the active site. The Thr325 to Ser replacement does not cause any changes in the tetrameric structure of SepSecS. Tetramers of T325S adopt the same structure as wild-type SepSecS. The pathogenic mutation Thr325Ser does not alter the three-dimensional structure of the SepSecS tetramer); Homo sapiens [Puppala 2016]
- Y334C (naturally occurring mutation and site-directed mutagenesis, the mutation does not affect the binding affinity of the SepSecS-tRNA complex. The mutant forms a stable complex with GroEL. The side chain of Tyr334 is in helix alpha13 near the active-site pocket. Its hydroxyl group forms a hydrogen bond with the backbone carbonyl of Asn285, and this interaction may help stabilize a loop that carries Lys284 and the covalently attached PLP cofactor. In the Y334C crystal, the side chain of Cys334 coordinates two water molecules, which interact with the backbone carbonyl of Asn285 in the same fashion as the Tyr side chain in the wild-type enzyme. Tetramers of Y334C adopt the same structure as wild-type SepSecS. The pathogenic mutation Tyr334Cys does not alter the three-dimensional structure of the SepSecS tetramer); Homo sapiens [Puppala 2016]
- Y429* (naturally occurring nonsense mutation and site-directed mutagenesis. Y429* expresses at low levels and as insoluble protein regardless of the incubation temperature, induction point, or the growth media used. Tyr429 is located before strand beta14. Premature abortion of protein synthesis yields a truncated enzyme devoid of strand beta14, loop beta14-alpha15, and the C-terminal helix alpha15. Loop beta14-alpha15 establishes a side of the catalytic groove, and helix alpha15 provides residues that bind the 5'-end of tRNASec. The Y429* variant is not be capable of promoting selenocysteine synthesis); Homo sapiens [Puppala 2016]

Subunits:
- homotetramer; Leishmania donovani [Manhas 2016]
- homotetramer (4 * 60000, recombinant enzyme, SDS-PAGE); Homo sapiens [Puppala 2016]
- tetramer (a member of the Fold Type I pyridoxal 5'-phosphate enzyme family, forms an (alpha2)2 homotetramer through its N-terminal extension. The active site lies on the dimer interface with each monomer contributing essential residues); Methanococcus maripaludis [Araiso 2008]
- tetramer (two SepSecS monomers form a homodimer, and two active sites are formed at the dimer interface. The two homodimers associate into a tetramer through interactions between the N-terminal alpha1-loop-alpha2 motifs); Homo sapiens [Palioura 2009]

Crystal structure:
- crystal structure of the quaternary complex between human SepSecS, unacylated tRNASec, and a mixture of O-phosphoserine and thiophosphate to 2.8 A resolution; Homo sapiens [Palioura 2009]
- sitting-drop vapor diffusion method at 20°C, crystal structure of the enzyme complexed with pyridoxal 5'-phosphate at 2.5 A resolution; Methanococcus maripaludis [Araiso 2008]

Cloning:
- expressed in Escherichia coli SelA-deficient strain JS1; Leishmania donovani [Manhas 2016]
- gene SEPSECS, recombinant expression of His6-tagged enzyme mutants in Escherichia coli strain BL21(DE3) and SoluBL21(DE3) (a bacterial strain engineered to increase solubility of recombinant proteins); Homo sapiens [Puppala 2016]

Purification:
- recombinant enzyme; Homo sapiens, Methanococcus maripaludis, Methanocaldococcus jannaschii [Yuan 2006]
- recombinant His6-tagged enzyme mutants from Escherichia coli strain BL21(DE3) and SoluBL21(DE3) by nickel affinity chromatography; Homo sapiens [Puppala 2016]
- recombinent enzyme; Methanococcus maripaludis [Araiso 2008]

Names used:
- MMPSepSecS; Methanococcus maripaludis [Araiso 2008]
- O-phosphoserine tRNA: selenocysteine synthase; Homo sapiens [Zhao 2013]
- O-phosphoseryl-tRNA:selenocysteinyl-tRNA synthase; Methanococcus maripaludis, Homo sapiens [Araiso 2008, Palioura 2009]
- O-phosphoseryl-tRNASec:selenocysteinyl-tRNASec synthase; Homo sapiens [Puppala 2016]
- SelA; Methanococcus maripaludis [Hohn 2011]
- Selenocysteine synthase; Homo sapiens [Oudouhou 2017]
- Selenocysteinyl-tRNA synthase; Leishmania donovani [Manhas 2016]
- Sep tRNA: Sec synthase; Homo sapiens [Zhao 2013]
- SepSecS; Trypanosoma brucei, Methanococcus maripaludis, Homo sapiens, Methanocaldococcus jannaschii, Gallus gallus, Leishmania donovani [Aeby 2009a, Araiso 2008, Yuan 2006, Aeby 2009b, Palioura 2009, Li 2012, Manhas 2016, Zhao 2013, Oudouhou 2017, Puppala 2016]
- SLA/LP; Homo sapiens, Methanococcus maripaludis, Methanocaldococcus jannaschii [Yuan 2006]

References:
[Aeby 2009a] Aeby, E.; Seidel, V.; Schneider, A. The selenoproteome is dispensable in bloodstream forms of Trypanosoma brucei (2009), Mol. Biochem. Parasitol., 168, 191-193.
[Araiso 2008] Araiso, Y.; Palioura, S.; Ishitani, R.; Sherrer, R.L.; O'Donoghue, P.; Yuan, J.; Oshikane, H.; Domae, N.; Defranco, J.; Söll, D.; Nureki, O. Structural insights into RNA-dependent eukaryal and archaeal selenocysteine formation (2008), Nucleic Acids Res., 36, 1187-1199.
[Yuan 2006] Yuan, J.; Palioura, S.; Salazar, J.C.; Su, D.; O'Donoghue, P.; Hohn, M.J.; Cardoso, A.M.; Whitman, W.B.; Söll, D. RNA-dependent conversion of phosphoserine forms selenocysteine in eukaryotes and archaea (2006), Proc. Natl. Acad. Sci. USA, 103, 18923-18927.
[Aeby 2009b] Aeby, E.; Palioura, S.; Pusnik, M.; Marazzi, J.; Lieberman, A.; Ullu, E.; Söll, D.; Schneider, A. The canonical pathway for selenocysteine insertion is dispensable in Trypanosomes (2009), Proc. Natl. Acad. Sci. USA, 106, 5088-5092.
[Palioura 2009] Palioura, S.; Sherrer, R.L.; Steitz, T.A.; Sll, D.; Simonovic, M. The human SepSecS-tRNASec complex reveals the mechanism of selenocysteine formation (2009), Science, 325, 321-325.
[Hohn 2011] Hohn, M.J.; Palioura, S.; Su, D.; Yuan, J.; Soell, D. Genetic analysis of selenocysteine biosynthesis in the archaeon Methanococcus maripaludis (2011), Mol. Microbiol., 81, 249-258.
[Li 2012] Li, J.L.; Li, H.X.; Gao, X.J.; Zhang, J.L.; Li, S.; Xu, S.W.; Tang, Z.X. Priority in selenium homeostasis involves regulation of SepSecS transcription in the chicken brain (2012), PLoS ONE, 7, e35761.
[Manhas 2016] Manhas, R.; Gowri, V.S.; Madhubala, R. Leishmania donovani encodes a functional selenocysteinyl-tRNA synthase (2016), J. Biol. Chem., 291, 1203-1220.
[Zhao 2013] Zhao, H.D.; Zhang, W.G.; Sun, M.N.; Duan, Q.F.; Li, F.L.; Li, H. The role of Sep (O-phosphoserine) tRNA: Sec (selenocysteine) synthase (SEPSECS) in proliferation, apoptosis and hormone secretion of trophoblast cells (2013), Placenta, 34, 967-972.
[Oudouhou 2017] Oudouhou, F.; Casu, B.; Dopgwa Puemi, A.S.; Sygusch, J.; Baron, C. Analysis of Novel interactions between components of the selenocysteine biosynthesis pathway, SEPHS1, SEPHS2, SEPSECS, and SECp43 (2017), Biochemistry, 56, 2261-2270 .
[Puppala 2016] Puppala, A.K.; French, R.L.; Matthies, D.; Baxa, U.; Subramaniam, S.; Simonovic, M. Structural basis for early-onset neurological disorders caused by mutations in human selenocysteine synthase (2016), Sci. Rep., 6, 32563 .